Pathway figure: TCR signaling pathway
Paper: The Many Roles of Ubiquitin in NF-κB Signaling. Gilles Courtois, et al. Biomedicines. 2018 Jun;6(2):43. PMC6027159, F12
Text mining of the figure suggests these Homo sapiens genes: CD28, SHARPIN, USP2, TAB1, TRAF6, TAB2, TAB3, BCL10

Caption: TCR signaling pathway. Components and mechanisms ensuring signal transduction in this pathway are depicted, with black arrows indicating ubiquitination processes and grey arrows phosphorylation. M1- and K63-linked polyubiquitination is indicated with yellow and green hexagons, respectively. Events occurring upstream of PKC activation are not shown and indicated by broken arrows. See text for details.
